MNXR104025: Rhamnosyltransferase I (LPS core biosynthesis)

Reaction: inner core oligosaccharide-lipid A with Kdo(III) (E. coli) (MNXM1103668) + dTDP-beta-L-rhamnose (MNXM1106112) + 3 H(+) (MNXM1) = dTDP (MNXM152) + Inner core oligosaccharide lipid A (E coli) (MNXM738373)
Mass and charge balanced.

The same reaction in each source database:
- BiGG RHAT1 (Rhamnosyltransferase I (LPS core biosynthesis)): DTDP C10H13N2O11P2 + H+ + Inner core oligosaccharide lipid A (E coli) = DTDP-L-rhamnose + Kdo-phospho-heptosyl-phospho-heptosyl-heptosyl-kdo2-lipidA
- VMH RHAT1: kdo-phospho-heptosyl-phospho-heptosyl-heptosyl-kdo2-lipidA + dTDP-L-rhamnose => h + dTDP + inner core oligosaccharide lipid A (E coli)
